Type: protein
Organism: Homo sapiens

Curated causal relations that act on it:
1. EBV gH:gL:gp42 (complex: BZLF2, gL, gH) up-regulates the activity of [this protein] by binding.
  Evidence (PMID 8764069; Homo sapiens, B-lymphocyte): In EBV, the gH and gL proteins form a stable complex with a third glycoprotein, termed gp42, the product of the BZLF2 open reading frame, that appears to play a role in the infection of specific cells by EBV. The extracellular domain of BZLF2 binds specifically to a b-chain allele of the major histocompatibility complex (MHC) class II HLA-DR locus
2. CIITA (MHC class II transactivator) increases the expression of [this protein] by transcriptional regulation (indirect).
  Evidence (PMID 10886240; Homo sapiens, helper T-lymphocyte): These results indicate that impaired up-regulation of HLA-DR in response to IFN-gamma results from insufficient induction of CIITA, but not from the signal from IFN-gamma receptor to the nucleus. The abnormal regulation of HLA-DR expression caused by impaired induction of CIITA may affect CD4+ T cell development in thymoma.
3. RFX complex (complex: RFXAP, RFXANK, RFX5) increases the expression of [this protein] by transcriptional regulation.
  Evidence (PMID 11258423; in vitro): The RFX complex is comprised of three proteins – RFX5, RFXB, and RFXAP – all of which are required for expression of MHCII genes In our current studies, we have utilized electrophoretic mobility shift assays to characterize the DNA binding of the RFX5(1–330)2•RFXAP•RFXB complex to the proximal regulatory region from the HLA-DRα gene to gain insight into the DNA binding properties of the RFX complex
4. VDR (Vitamin D3 receptor) increases the expression of [this protein] by transcriptional regulation (indirect).
  Evidence (PMID 19956544; in vitro): The promoter sequence analysis of [this protein] 0301 showed presence of VDRE involved in higher expression of [this protein] 030, which was confirmed by flow cytometry and real time PCR analysis  The data shows an average of 1.79±0.28 (mean±S.D. of three independent experiments) fold increase in the [this protein] transcripts from B-LCL treated with calcitriol as compared to the vehicle control.

Regulated entity: HLA-DRB1
Identifier: P01911
Protein name: HLA class II histocompatibility antigen, DRB1 beta chain